CUL4A-DDB1-RBBP5 complex
Homo sapiens, CORUM

Cell line: HEK293 cells
Purification: coimmunoprecipitation
Reference: PMID 17041588

Subunits (3):
- CUL4A (cullin 4A): Cullin-4A
- RBBP5 (RB binding protein 5, histone lysine methyltransferase complex subunit): Retinoblastoma-binding protein 5
- DDB1 (damage specific DNA binding protein 1): DNA damage-binding protein 1
